MNXR201716: reaction in the MetaNetX namespace

Reaction: glutarate [side 1] + dehydroepiandrosterone 3-sulfate [side 2] = glutarate [side 2] + dehydroepiandrosterone 3-sulfate [side 1]
Mass and charge balanced. Transport between compartments.

The same reaction in each source database:
- Rhea 72355: dehydroepiandrosterone 3-sulfate(out) + glutarate(in) = dehydroepiandrosterone 3-sulfate(in) + glutarate(out)
